Ortholog: stage V sporulation protein S
KEGG ortholog K06416
Symbol: spoVS

Functional classification
  KEGG Orthology (KO) > Not Included in Pathway or Brite > Unclassified: signaling and cellular processes > Cell growth

Genes in model organisms
  Bacillus subtilis subsp. subtilis 168: spoVS

Cross-references
  COG: COG2359

References
  Resnekov O et al. Identification and characterization of sporulation gene spoVS from Bacillus subtilis. J Bacteriol 177:5628-35 (1995) PMID:7559352
